Diisohexadecanoylphosphatidylglycerophosphate (cpd15721) in ModelSEED biochemistry

formula C38H74O13P2, charge -2, mass 800.0

Formed in:
- Glycerol-3-phosphate + CDP-1,2-diisohexadecanoylglycerol <=> CMP + Diisohexadecanoylphosphatidylglycerophosphate (rxn10264, EC 2.7.8.5)
Consumed in:
- H2O + Diisohexadecanoylphosphatidylglycerophosphate <=> Phosphate + H+ + Diisohexadecanoylphosphatidylglycerol (rxn10270, EC 3.1.3.27)